Compound: Oxidized plastocyanin
KEGG compound C03162

Reactions
Plastoquinol + 2 Oxidized plastocyanin + 2 H+ <=> Plastoquinone + 2 Reduced plastocyanin + 4 H+ (R03817, EC 7.1.1.6)
Plastoquinol-9 + 2 Oxidized plastocyanin + 2 H+ <=> Plastoquinone-9 + 2 Reduced plastocyanin + 4 H+ (R08409, EC 7.1.1.6)
Reduced plastocyanin + Oxidized ferredoxin + hn <=> Oxidized plastocyanin + Reduced ferredoxin (R09542, EC 1.97.1.12)

Modules
Cytochrome b6f complex (M00162)
Photosystem I (M00163)

Cross-references
PubChem: 6047
